Gfra3
Organism: Mus musculus
Protein name: GDNF family receptor alpha-3

Ligands in cell-cell communication lists:
- Artn (Artemin): listed by Baccin 2020, Cain 2020, CellTalkDB, ConnectomeDB2025, NicheNet v1, OmniPath ligrecextra, Skelly 2018, Yuzwa 2016; inferred from the human pair; stimulation; GrowthFactor; secreted ligand; curators' verdict: not expressed; PMID 9883723, 30853893, 16765900, 31535977, 11544105
- Gdnf (Glial cell line-derived neurotrophic factor): listed by CellTalkDB, LIANA mouse consensus, NicheNet v1, OmniPath ligrecextra; predicted; PMID 9407096, 9452475, 32196115
- Nrtn (Neurturin): listed by CellTalkDB, LIANA mouse consensus, NicheNet v1, OmniPath ligrecextra; predicted; PMID 9407096, 32196115
- Pspn (Persephin): listed by LIANA mouse consensus, NicheNet v1; predicted
- A1L3Q1: listed by OmniPath ligrecextra; PMID 32196115
- Pik3cb (Phosphatidylinositol 4,5-bisphosphate 3-kinase catalytic subunit beta isoform): listed by NicheNet v1; predicted
- Ret (Proto-oncogene tyrosine-protein kinase receptor Ret): listed by NicheNet v1; predicted